EFM6 (SGD:S000004969)
GO-CAM causal activity model. Organism: Saccharomyces cerevisiae S288C.

Annotated activities:
- EFM6 has S-adenosylmethionine-dependent methyltransferase activity [sequence similarity: PMID 12872006]
- EFM6 has no recorded biological process [no data found: GO_REF:0000015]
Other statements:
- EFM6 (located in cytoplasm) [high throughput direct assay: PMID 14562095]